Organism: Homo sapiens
Source: CollecTRI2
Regulator class: DNA-binding transcription factor
Content: signed links from curated resources and from text mining of abstracts (ExTRI2); counts in brackets are statements of an increase or a decrease

Activated targets (29):
- EGFL6 (EGF like domain multiple 6): ExTRI2; PMID 32393810
- PECAM1 (platelet and endothelial cell adhesion molecule 1): ExTRI2; PMID 32984003
- BCL2 (BCL2 apoptosis regulator): ExTRI2; PMID 32984003
- WNT2 (Wnt family member 2): ExTRI2; PMID 33015779
- ROCK1 (Rho associated coiled-coil containing protein kinase 1): ExTRI2 (3 up, 0 down); PMID 32801861
- NOTCH1 (notch receptor 1): ExTRI2; PMID 31118200
- SMURF2 (SMAD specific E3 ubiquitin protein ligase 2): ExTRI2 (3 up, 0 down); PMID 33168412, 36822090
- PCAT1 (prostate cancer associated transcript 1): ExTRI2; PMID 27526323
- FGF2 (fibroblast growth factor 2): ExTRI2 (4 up, 0 down); PMID 34839358, 34949864, 32984003
- MIR122 (microRNA 122): ExTRI2; PMID 21920465
- ACSL5 (acyl-CoA synthetase long chain family member 5): ExTRI2 (3 up, 0 down); PMID 32129880
- HGF (hepatocyte growth factor): ExTRI2; PMID 32984003
- FOXA2 (forkhead box A2): ExTRI2; PMID 9915796
- SOX9 (SRY-box transcription factor 9): ExTRI2; PMID 31118200
- FN1 (fibronectin 1): ExTRI2; PMID 33015779
- MITF (melanocyte inducing transcription factor): ExTRI2, TRRUST, GOA (5 up, 0 down); PMID 11478782
- CTNNB1 (catenin beta 1): ExTRI2; PMID 33015779
- CDH2 (cadherin 2): ExTRI2; PMID 33015779
- HIF1A (hypoxia inducible factor 1 subunit alpha): ExTRI2; PMID 32984003
- NANOG (Nanog homeobox): ExTRI2; PMID 31118200
- SOX2 (SRY-box transcription factor 2): ExTRI2; PMID 31118200
- FGFR3 (fibroblast growth factor receptor 3): ExTRI2; PMID 37444485
- ACLY (ATP citrate lyase): ExTRI2 (3 up, 0 down); PMID 34839358, 34949864
- VEGFA (vascular endothelial growth factor A): ExTRI2 (3 up, 1 down); PMID 32393810, 29737581, 32984003
- STAT3 (signal transducer and activator of transcription 3): ExTRI2; PMID 33015779
- SMAD3 (SMAD family member 3): ExTRI2; PMID 30655535
- VIM (vimentin): ExTRI2; PMID 33015779
- POU5F1 (POU class 5 homeobox 1): ExTRI2; PMID 31118200
- TBX21 (T-box transcription factor 21): ExTRI2; PMID 18418398

Repressed targets (7):
- AR (androgen receptor): ExTRI2 (0 up, 2 down); PMID 30478421, 37484909
- BAX (BCL2 associated X, apoptosis regulator): ExTRI2; PMID 32984003
- CASP8 (caspase 8): ExTRI2; PMID 32984003
- FOXA1 (forkhead box A1): ExTRI2; PMID 30478421
- RB1 (RB transcriptional corepressor 1): ExTRI2; PMID 36636695
- SYTL4 (synaptotagmin like 4): HTRI, TRRUST, DoRothEA_A (0 up, 2 down); PMID 16831872
- TP53 (tumor protein p53): ExTRI2; PMID 36636695

Targets with no sign in the literature, given a positive sign by the database's default rules (4):
- ADA (adenosine deaminase): ExTRI2, GEREDB; PMID 20354101
- SNAP25 (synaptosome associated protein 25): ExTRI2; PMID 37254524
- VAMP2 (vesicle associated membrane protein 2): ExTRI2; PMID 37254524
- NR3C1 (nuclear receptor subfamily 3 group C member 1): ExTRI2; PMID 37905039

Regulator: ONECUT2 (one cut homeobox 2)
